MNXR109943: mannosyltransferase family

Reaction: dolichyl phosphate (MNXM1107957) + G00146 (MNXM6329) = dolichyl beta-D-mannosyl phosphate (MNXM733595) + G00145 (MNXM7380)
Not balanced or not checked.
Compounds:
- dolichyl phosphate (MNXM1107957; chebi:16214), C25H45O4P, charge 0, SMILES CC(C)=CCC/C(C)=C/CC/C(C)=C/CC/C(C)=C\CCC(C)CCOP(=O)(O)O
- G00146 (MNXM6329; keggG:G00146)
- dolichyl beta-D-mannosyl phosphate (MNXM733595; chebi:17624), C31H55O9P, charge 0, SMILES CC(C)=CCC/C(C)=C/CC/C(C)=C/CC/C(C)=C\CCC(C)CCOP(=O)(O)O[C@@H]1O[C@H](CO)[C@@H](O)[C@H](O)[C@@H]1O
- G00145 (MNXM7380; keggG:G00145)
EC numbers: 2.4.1.-

The same reaction in each source database:
- KEGG R05919: Dolichyl phosphate D-mannose + G00145 <=> Dolichyl phosphate + G00146
- ModelSEED rxn31283 (mannosyltransferase family; R_R05919_c): Dolichyl phosphate D-mannose + G00145 = Dolichyl phosphate + G00146
